Chalepensin
KEGG compound C09165
Also called: 3-(alpha,alpha-Dimethylallyl)psoralen

Properties:
- Formula: C16H14O3
- Exact mass: 254.0943
- Mol weight: 254.28

Classification:
- Phytochemical compounds > Phenylpropanoids > Coumarins > Furanocoumarins

Cross-references:
- CAS: 13164-03-9
- PubChem: 11357
- KNApSAcK: C00002456
- NIKKAJI: J15.415F
